EC 5.1.99.8: 7,8-dihydroneopterin epimerase

Reaction catalysed:
- 7,8-dihydroneopterin = 7,8-dihydromonapterin
Comments:
- The enzyme, which has been characterized in bacteria and plants, also has the activity of EC 4.1.2.25.
- The enzyme from the bacterium Mycobacterium tuberculosis has an additional oxygenase function (EC 1.13.11.81).
Class: Isomerases (EC 5.-.-.-) > Racemases and epimerases (EC 5.1.-.-) > Acting on other compounds (EC 5.1.99.-)
Rhea reactions: 7,8-dihydroneopterin = 7,8-dihydromonapterin (RHEA:45328)
Pathways recorded on its proteins:
- Cofactor biosynthesis; tetrahydrofolate biosynthesis; 2-amino-4-hydroxy-6-hydroxymethyl-7,8-dihydropteridine diphosphate from 7,8-dihydroneopterin triphosphate (18)

Swiss-Prot proteins (18 in 18 organisms):
- Escherichia coli (strain K12): folB (P0AC16)
- Escherichia coli O6:H1 (strain CFT073 / ATCC 700928 / UPEC): folB (P0AC17)
- Haemophilus influenzae (strain ATCC 51907 / DSM 11121 / KW20 / Rd): folB (P46362)
- Mycobacterium bovis (strain ATCC BAA-935 / AF2122/97): folB (P0A581)
- Mycobacterium leprae (strain TN): folB (O69529)
- Mycobacterium tuberculosis (strain ATCC 25618 / H37Rv): folB (P9WNC5)
- Mycobacterium tuberculosis (strain CDC 1551 / Oshkosh): folB (P9WNC4)
- Shigella flexneri: folB (P0AC18)
- Staphylococcus aureus: folB (P56740)
- Staphylococcus aureus (strain COL): folB (Q5HIG0)
- Staphylococcus aureus (strain MRSA252): folB (Q6GJF6)
- Staphylococcus aureus (strain MSSA476): folB (Q6GBX3)
- Staphylococcus aureus (strain MW2): folB (P64147)
- Staphylococcus aureus (strain Mu50 / ATCC 700699): folB (P64145)
- Staphylococcus aureus (strain N315): folB (P64146)
- Staphylococcus epidermidis (strain ATCC 12228 / FDA PCI 1200): folB (Q8CMT8)
- Staphylococcus epidermidis (strain ATCC 35984 / DSM 28319 / BCRC 17069 / CCUG 31568 / BM 3577 / RP62A): folB (Q5HRN9)
- Staphylococcus haemolyticus: folB (Q59920)
